histidine porin OpdK vanillate porin OpdK (opdK, PA4898); also called opdK

Organism: Pseudomonas aeruginosa PAO1
Location: Outer Membrane
General function: transport
Specific function: porin activity

Gene Ontology
Component: integral component of membrane
Function: porin activity
Process: transport